Kinetic measurements of one enzymatic reaction
Homo sapiens: protein-disulfide reductase (glutathione) (EC 1.8.4.2), GLRX (P35754). Source: Human mitochondrial glutaredoxin reduces S-glutathionylated proteins with high affinity accepting electrons from either glutathione or thioredoxin reductase (PMID 14676218).
  forward direction; recombinant; pH 7; kcat/Km(Glutathionylated bovine serum albumin) 1.68e+11 M^-1 s^-1, concentration(unknown compound) 2e-08 to 4e-08 M, kcat 4.66 s^-1, concentration(Glutathionylated bovine serum albumin) 3.1e-06 to 4.5e-05 M, Km(Glutathionylated bovine serum albumin) 2.77e-05 M, concentration(Reduced glutathione) 0.001 M
Homo sapiens: protein-disulfide reductase (glutathione) (EC 1.8.4.2), GLRX2 (Q9NS18). Source: Human mitochondrial glutaredoxin reduces S-glutathionylated proteins with high affinity accepting electrons from either glutathione or thioredoxin reductase (PMID 14676218).
  forward direction; recombinant; pH 7; concentration(unknown compound) 2e-08 to 4e-08 M, kcat 1.83 s^-1, kcat/Km(Glutathionylated bovine serum albumin) 4.27e+11 M^-1 s^-1, concentration(Reduced glutathione) 0.001 M, concentration(Glutathionylated bovine serum albumin) 3.1e-06 to 4.5e-05 M, Km(Glutathionylated bovine serum albumin) 4.3e-06 M
  forward direction

Reaction: Reduced glutathione + Glutathionylated bovine serum albumin <-> Oxidized glutathione + Bovine serum albumin (SABIO-RK)